GNAL (guanine nucleotide binding protein (G protein), alpha activating activity polypeptide, olfactory type)
Signalling relations curated in SPIKE. Organism: Homo sapiens.

- Member of: G-alpha (s) (family); GNA (family)